Biosynthesis of bonnevillamide D, bonnevillamide E in Streptomyces sp.

Organism: Streptomyces sp. (NCBI taxon 1931)
Biosynthetic class: NRPS, Type I (release by hydrolysis [doi:10.1021/acs.joc.1c00360])
Locus: MW590581.1, positions 1-56944
Annotation: completeness unknown, quality questionable.

Compounds
- bonnevillamide D: C44H64Cl2N6O14, 970.3858 Da; class Linear; SMILES CO/C(=C\C1=CC(Cl)=C(O)C(Cl)=C1)C(=O)N[C@H](C(=O)N[C@@H](CC(C)C)C(=O)N1[C@H](C(=O)N[C@@H](CC(C)C)C(=O)N(O)[C@H](C(=O)N2[C@@H](C)C[C@H]2C(=O)O)C(C)C)C[C@H](OC(C)=O)[C@H]1C)[C@@H](C)O; bioactivity: other at 50.0 micromolar; structure evidence: NMR [doi:10.1021/acs.joc.1c00360]; database ids npatlas:NPA033307
- bonnevillamide E: C44H62Cl2N6O13, 952.3752 Da; class Linear; SMILES C/C=C(\NC(=O)/C(=C/C1=CC(Cl)=C(O)C(Cl)=C1)OC)C(=O)N[C@@H](CC(C)C)C(=O)N1[C@H](C(=O)N[C@@H](CC(C)C)C(=O)N(O)[C@H](C(=O)N2[C@@H](C)C[C@H]2C(=O)O)C(C)C)C[C@H](OC(C)=O)[C@H]1C; bioactivity: other at 500.0 micromolar; structure evidence: NMR [doi:10.1021/acs.joc.1c00360]; database ids npatlas:NPA033308

Genes, in cluster order
- QVQ62871.1: pyruvate carboxyltransferase. predicted role: biosynthetic; domains HMGL-like
- QVQ62870.1: 3-isopropylmalate dehydratase large subunit
- QVQ62869.1: 3-isopropylmalate dehydratase small subunit
- bnvO (QVQ62868.1): nonribosomal peptide synthase. predicted role: biosynthetic; domain order Condensation_Starter - AMP-binding - PCP - Condensation_LCL - AMP-binding - PCP - Condensation_LCL - AMP-binding - PCP - Condensation_LCL - AMP-binding - PCP - Condensation_LCL
- bnvN (QVQ62867.1): tryptophan 7-halogenase. predicted role: biosynthetic, additional; domains Pyr_redox_2, Trp_halogenase
- QVQ62866.1: tRNA-binding protein
- QVQ62865.1: DNA polymerase III subunit beta
- bnvM (QVQ62864.1): sugar O-acetyltransferase. predicted role: biosynthetic, additional; domains Mac
- bnvL (QVQ62863.1): pyrroline-5-carboxylate reductase
- bnvK (QVQ62862.1): NAD(P)/FAD-dependent oxidoreductase. predicted role: biosynthetic, additional; domains DAO
- bnvJ (QVQ62861.1): thioesterase. predicted role: biosynthetic, additional; domain order Thioesterase
- QVQ62860.1: alpha-ketoacid dehydrogenase subunit alpha/beta. predicted role: biosynthetic, additional; domains TPP_enzyme_C, DXP_synthase_N
- QVQ62859.1: ketoacyl-ACP synthase III family protein. predicted role: biosynthetic; domains ksIII
- bnvI (QVQ62858.1): class I SAM-dependent methyltransferase. predicted role: biosynthetic, additional; domains Methyltransf_3
- bnvH (QVQ62857.1): AMP-binding protein. predicted role: biosynthetic, additional; domain order AMP-binding
- bnvG (QVQ62851.1): cytochrome P450. predicted role: biosynthetic, additional; domains p450
- bnvF (QVQ62856.1): nonribosomal peptide synthase. predicted role: biosynthetic, additional; domain order AMP-binding - PCP
- bnvE (QVQ62850.1): thioesterase. predicted role: biosynthetic, additional; domain order Thioesterase
- QVQ62849.1: MbtH family protein. predicted role: biosynthetic, additional
- bnvD (QVQ62855.1): nonribosomal peptide synthase. predicted role: biosynthetic; domain order AMP-binding - PCP - Condensation_LCL - AMP-binding - PCP - Condensation_LCL - AMP-binding - PCP - Condensation_LCL - PCP - Thioesterase
- QVQ62848.1: hypothetical protein
- bnvC (QVQ62847.1): radical SAM protein. predicted role: biosynthetic, additional; domains PF04055
- QVQ62846.1: HAD-IIIC family phosphatase. predicted role: biosynthetic, additional; domain order FkbH
- bnvB (QVQ62845.1): acyl carrier protein. predicted role: biosynthetic, additional; domain order PP-binding
- QVQ62854.1: cation:proton antiporter. predicted role: transport
- QVQ62844.1: pyridoxamine 5'-phosphate oxidase family protein
- QVQ62843.1: amidohydrolase. predicted role: biosynthetic, additional
- bnvA (QVQ62853.1): methyltransferase domain-containing protein. predicted role: biosynthetic, additional
- QVQ62842.1: 4'-phosphopantetheinyl transferase superfamily protein. predicted role: biosynthetic, additional
- QVQ62852.1: EamA family transporter. predicted role: transport

References: PMID 33979513, doi:10.1021/acs.joc.1c00360